Enpep (MGI:MGI:106645)
GO-CAM causal activity model. Organism: Mus musculus.

Annotated activities:
- Enpep acts causally upstream of or within angiogenesis [mutant phenotype: PMID 14998491]
- Enpep acts causally upstream of or within cell migration [sequence orthology: PMID 14998491]
- Enpep acts causally upstream of or within cell population proliferation (acts on population of blood vessel endothelial cell) [sequence orthology: PMID 14998491]
- Enpep has peptidase activity [direct assay: PMID 14998491]
Other statements:
- Enpep (located in apical part of cell (part of columnar/cuboidal epithelial cell; part of mature renal corpuscle)) [direct assay: PMID 16286663]
- Enpep (located in apical part of cell (part of mature renal corpuscle; part of podocyte)) [direct assay: PMID 16286663]
- Enpep (located in apical plasma membrane (part of columnar/cuboidal epithelial cell; part of mature renal corpuscle)) [direct assay: PMID 16286663]
- Enpep (located in apical plasma membrane (part of podocyte; part of mature renal corpuscle)) [direct assay: PMID 16286663]
- Enpep (located in brush border (part of columnar/cuboidal epithelial cell; part of Bowman's capsule of mature renal corpuscle)) [direct assay: PMID 16286663]
- Enpep (located in brush border (part of columnar/cuboidal epithelial cell; part of mature renal corpuscle)) [direct assay: PMID 16286663]
- Enpep (located in cytoplasmic vesicle (part of mature renal corpuscle; part of columnar/cuboidal epithelial cell)) [direct assay: PMID 16286663]
- Enpep (located in external side of plasma membrane (part of B cell)) [direct assay: PMID 7795661]
- Enpep (located in plasma membrane) [author statement supported by traceable reference: PMID 14998491]